# ATF4 (activating transcription factor 4)

Organism: Homo sapiens
Source: CollecTRI2
Regulator class: DNA-binding transcription factor
Content: signed links from curated resources and from text mining of abstracts (ExTRI2); counts in brackets are statements of an increase or a decrease

Activated targets (249):
- AARS2: SIGNOR (2 up, 0 down); PMID 33384352
- ABCB1: ExTRI2 (2 up, 0 down); PMID 22363646, 31770110
- ABCC1: ExTRI2; PMID 33782384
- ABCC4: ExTRI2; PMID 28959040
- ACACA: ExTRI2 (2 up, 0 down); PMID 27357269
- ADAM10 (ADAM metallopeptidase domain 10): ExTRI2; PMID 30452882
- ADAM17: ExTRI2; PMID 22105359
- ADM2: ExTRI2 (3 up, 0 down); PMID 27328454
- AGER: ExTRI2 (2 up, 0 down); PMID 30452882
- AICDA: ExTRI2; PMID 32609329
- AKT1: ExTRI2 (10 up, 3 down); PMID 36640941, 34230143, 23942974, 35790270, 33177645, 20488947, 34862383, 38218922 and 2 more
- ALPP: ExTRI2 (2 up, 0 down); PMID 30012221, 17826733
- ANGPTL3: ExTRI2 (2 up, 0 down); PMID 26384355
- APEX1: ExTRI2 (3 up, 0 down); PMID 17938202
- APOE: TRRUST; PMID 22028770
- ASNS: ExTRI2, HTRI, TRRUST, TFactS, GOA, SIGNOR, GEREDB, NTNU Curated, Pavlidis2021, DoRothEA_A (34 up, 5 down); PMID 18840095, 11960987, 16164412, 17276738, 15385533, 23403946, 18940792, 17369260 and 14 more
- ASS1: ExTRI2 (3 up, 0 down); PMID 33979616, 37280363
- ATF3: ExTRI2, TRRUST, GOA, DoRothEA_A (19 up, 0 down); PMID 16246168, 21801305, 22819556, 25681212, 22848091, 23269699, 37546954, 29413899 and 13 more
- ATF5: ExTRI2, GEREDB; PMID 18195013, 23761072, 38192280
- ATG10: ExTRI2; PMID 34251635
- ATG12: ExTRI2 (3 up, 0 down); PMID 24589849, 29940794, 34251635
- ATG3: ExTRI2 (3 up, 0 down); PMID 26986695, 25236743, 34251635
- ATG7: ExTRI2; PMID 26986695
- ATOH8: ExTRI2; PMID 34547510
- AXL: ExTRI2; PMID 28096186
- BAK1: ExTRI2 (2 up, 0 down); PMID 34244887, 34471408
- BAX: ExTRI2 (3 up, 1 down); PMID 36928813, 34244887, 34471408, 22363646
- BBC3: ExTRI2, NTNU Curated (16 up, 1 down); PMID 21159964, 33582407, 29544563, 29520102, 34244887, 17368424, 33536187, 33277577 and 3 more
- BCL11A (BCL11 transcription factor A): ExTRI2 (3 up, 0 down); PMID 32755585, 32299090
- BCL2: ExTRI2 (4 up, 1 down); PMID 25130172, 36928813, 22363646, 21159964, 34532437, 27211800
- BCL2L11: ExTRI2; PMID 34244887
- BDNF: ExTRI2 (5 up, 1 down); PMID 28212323, 37453419, 24072482
- BECN1: ExTRI2 (2 up, 0 down); PMID 26986695, 31523192
- BGLAP: ExTRI2, TRRUST, NTNU Curated (27 up, 0 down); PMID 21866569, 16000305, 18171674, 19016261, 19232401, 19726676, 23463631, 15911876 and 13 more
- BID: ExTRI2; PMID 26190261
- BMP2: ExTRI2; PMID 37462732
- BTG1 (BTG anti-proliferation factor 1): ExTRI2 (2 up, 0 down); PMID 34679678
- CA9: ExTRI2, TRRUST, NTNU Curated (2 up, 0 down); PMID 19564335
- CALCB: ExTRI2; PMID 26967115
- CARS1: ExTRI2, SIGNOR (3 up, 0 down); PMID 33384352, 20361218
- CARS2: SIGNOR (2 up, 0 down); PMID 33384352
- CASP3: ExTRI2; PMID 23952904
- CASP9: ExTRI2 (2 up, 0 down); PMID 32855694
- CBX4: ExTRI2; PMID 20361218
- CCL2: ExTRI2, TRRUST, CytReg (5 up, 0 down); PMID 16931790, 28843961, 22016052
- CCL5: ExTRI2; PMID 23241898
- CCND1: ExTRI2, GEREDB (4 up, 0 down); PMID 18729081, 37939913, 33628101
- CDC42: ExTRI2 (2 up, 0 down); PMID 29875265
- CDKN1A: ExTRI2 (4 up, 2 down); PMID 28975618, 36465376, 28376050, 35484984
- CDKN2A: ExTRI2 (2 up, 0 down); PMID 25567807, 23580573, 34936448
- CEBPB: ExTRI2, HTRI, TRRUST, DoRothEA_A (7 up, 0 down); PMID 16026328, 30964708, 20361218, 24673832
- CEBPD: ExTRI2 (2 up, 0 down); PMID 33950334
- CEBPG: ExTRI2; PMID 20361218
- CEMIP: ExTRI2; PMID 35013120
- CHAC1: ExTRI2, TRRUST, DoRothEA_A (12 up, 1 down); PMID 21737788, 31856268, 35151835, 35372041, 33102815, 34298014, 37772365, 33633164 and 5 more
- CIRBP: ExTRI2 (2 up, 0 down); PMID 36170814, 36211820
- CLCN3: ExTRI2; PMID 20361218
- CLPP: ExTRI2; PMID 36928813
- COX7A2L: ExTRI2; PMID 31023583
- CSF1: ExTRI2; PMID 25883982
- CSF3R: ExTRI2; PMID 17347301
- CSTA: ExTRI2; PMID 26967115
- CTCF (CCCTC-binding factor): ExTRI2; PMID 33950334
- CTH: ExTRI2 (5 up, 0 down); PMID 26620565, 31870162, 29317536, 22215680
- CTNNB1: ExTRI2 (6 up, 0 down); PMID 23494915, 33628101, 14561767
- CXCL3: CytReg; PMID 16931790
- CXCL8: ExTRI2, TRRUST, CytReg, DoRothEA_A (8 up, 1 down); PMID 16931790, 25236743, 23241898, 32312819, 31504800, 33714955, 34582847
- CYP2E1: NTNU Curated; PMID 24373582
- DARS2: SIGNOR (2 up, 0 down); PMID 33384352
- DDIT3: ExTRI2, TRRUST, TFactS, GOA, SIGNOR, GEREDB, NTNU Curated, DoRothEA_A (88 up, 5 down); PMID 16246168, 17276738, 20020050, 21044953, 21966512, 17455323, 22691366, 24939851 and 87 more
- DDIT4: ExTRI2, TRRUST, SIGNOR, GEREDB, DoRothEA_A (34 up, 3 down); PMID 19059405, 19439225, 19114033, 34373753, 37976928, 21460850, 34253170, 25612620 and 13 more
- DDR2: ExTRI2, TRRUST, GEREDB, DoRothEA_A (8 up, 0 down); PMID 20564243
- DKK1: ExTRI2, NTNU Curated (2 up, 0 down); PMID 21683813
- DRD2: GEREDB; PMID 17434604
- DUSP1: ExTRI2 (3 up, 0 down); PMID 28457938
- EDN1: ExTRI2, NTNU Curated (5 up, 0 down); PMID 23441162, 33091055
- EIF4EBP1: ExTRI2; PMID 35726553, 37569418
- ELANE: ExTRI2, GEREDB (3 up, 0 down); PMID 17347301
- ERN1: ExTRI2; PMID 27052593
- FAS: ExTRI2; PMID 37168348
- FASN: ExTRI2 (3 up, 1 down); PMID 27357269, 27405764, 23888053
- FGF19: ExTRI2, TRRUST, SIGNOR (8 up, 0 down); PMID 23205607, 26052146, 33691750, 33249195
- FGF2: GOA
- FGF21: ExTRI2, TRRUST, SIGNOR, DoRothEA_A (33 up, 0 down); PMID 22233381, 36039735, 27312476, 36235573, 27010621, 28188284, 24041694, 36945390 and 12 more
- FOXA2 (forkhead box A2): ExTRI2; PMID 19415718
- FOXA3: ExTRI2; PMID 19415718
- FOXO1: ExTRI2 (2 up, 0 down); PMID 30431065, 27993927, 25657009
- FOXO3: ExTRI2; PMID 24559722
- FUT1: ExTRI2; PMID 33878034
- G0S2: ExTRI2 (2 up, 0 down); PMID 31271806
- G3BP1: ExTRI2; PMID 36925453
- GADD45A: ExTRI2 (6 up, 0 down); PMID 35551503, 17170114, 31953319, 28376050, 23941879, 37906604, 32974142
- GCH1: ExTRI2; PMID 10681588
- GCLC: ExTRI2; PMID 33946018
- GCLM: ExTRI2 (2 up, 0 down); PMID 24557597
- GDF15: ExTRI2; PMID 33737080
- GDNF: ExTRI2; PMID 23269699, 25931127
- GIT1 (GIT ArfGAP 1): ExTRI2 (3 up, 0 down); PMID 17042743, 34251635
- GOLGA2P10: ExTRI2 (3 up, 0 down); PMID 32332695
- GPR78: ExTRI2; PMID 31291818
- GPT2: ExTRI2, NTNU Curated (6 up, 0 down); PMID 24418603, 27321283, 30174228
- GPX4: ExTRI2; PMID 38038966
- GRIN2A: GEREDB; PMID 17434604
- H2AX: ExTRI2; PMID 23229510
- HBG1 (hemoglobin subunit gamma 1): ExTRI2 (3 up, 0 down); PMID 32299090, 35441596, 32755585
- HDAC1 (histone deacetylase 1): ExTRI2 (4 up, 0 down); PMID 33414424, 26797758
- HERPUD1: ExTRI2 (2 up, 0 down); PMID 14742429, 27587023
- HK1: ExTRI2; PMID 29420561
- HKDC1 (hexokinase domain containing 1): ExTRI2 (3 up, 0 down); PMID 29420561
- HMOX1: ExTRI2, TFactS, NTNU Curated (15 up, 1 down); PMID 11274184, 32323565, 26011642, 34157937, 29039478, 28435036, 30380689, 25236743 and 2 more
- HRK (harakiri, BCL2 interacting protein): ExTRI2, TRRUST, DoRothEA_A (4 up, 0 down); PMID 23090478
- HSPA5: ExTRI2, TRRUST, TFactS, GOA, SIGNOR, GEREDB, Pavlidis2021 (16 up, 7 down); PMID 16205636, 25681212, 18815184, 16788740, 12871976, 20667453, 21809093, 24587347 and 11 more
- HSPA9: ExTRI2 (2 up, 0 down); PMID 38192280
- HSPD1: ExTRI2; PMID 36928813
- HYOU1: ExTRI2 (2 up, 0 down); PMID 20719828, 17167033
- IARS1: SIGNOR (2 up, 0 down); PMID 33384352
- ICAM1: ExTRI2; PMID 22660795
- IGFBP1: ExTRI2, TRRUST (4 up, 0 down); PMID 16687408
- IHH: ExTRI2, NTNU Curated (5 up, 0 down); PMID 19906842, 22879594, 34164397
- IL23A: ExTRI2, CytReg (3 up, 0 down); PMID 26174742
- IL6 (interleukin 6): ExTRI2, TRRUST, GOA, CytReg (12 up, 4 down); PMID 16931790, 23990363, 23241898, 31504800, 29080374, 34582847, 28549777, 20488947 and 1 more
- IL6R: ExTRI2; PMID 34687791
- INHBE: NTNU Curated; PMID 22935518
- JAG1: ExTRI2; PMID 35401837
- JDP2: ExTRI2; PMID 33108704
- KDM6B: ExTRI2, NTNU Curated (2 up, 0 down); PMID 22955275
- KLB: ExTRI2; PMID 25727012
- KLF4 (KLF transcription factor 4): ExTRI2; PMID 25872946, 33414424
- KLF9: ExTRI2 (2 up, 0 down); PMID 30552230, 33536187
- KLHDC7B: ExTRI2; PMID 34799565
- KRT16: ExTRI2 (3 up, 0 down); PMID 29420561
- LAMP3: ExTRI2, GOA (9 up, 0 down); PMID 25681212, 32312748, 23294542, 19726095, 23891100, 36377873
- LARP1: ExTRI2; PMID 35863436
- LARS1 (leucyl-tRNA synthetase 1): SIGNOR (2 up, 0 down); PMID 33384352
- LARS2: SIGNOR (2 up, 0 down); PMID 33384352
- LCN2: ExTRI2; PMID 38079113, 34642260
- LECT2: ExTRI2 (3 up, 0 down); PMID 34808500
- LINC01564: ExTRI2; PMID 33742121
- LPIN2: ExTRI2; PMID 21357464
- LRP5: ExTRI2; PMID 23494915
- LRP6: ExTRI2; PMID 23494915
- MAP1LC3A: ExTRI2 (2 up, 0 down); PMID 29581853, 31639278, 24874742, 20514020
- MAP1LC3B: ExTRI2, TRRUST, GEREDB (13 up, 0 down); PMID 20038797, 20514020, 24874742, 29940794, 26986695, 32970976, 25236743, 19417138 and 2 more
- MCL1: ExTRI2, TRRUST, NTNU Curated, Pavlidis2021, DoRothEA_A (7 up, 1 down); PMID 22128141, 27648360
- MDM4: ExTRI2; PMID 25130172
- MIMT1: ExTRI2; PMID 17347301
- MIR29A: ExTRI2; PMID 26750440
- MIR483: ExTRI2; PMID 31792031
- MLXIPL: ExTRI2 (3 up, 0 down); PMID 27357269, 37168348
- MMP7: ExTRI2 (2 up, 0 down); PMID 25078779, 33628101
- MTA1: ExTRI2; PMID 26797758
- MTHFD2: ExTRI2 (5 up, 0 down); PMID 36051358, 35726553, 26912861, 34183356, 34251635
- MUL1: ExTRI2; PMID 37364176
- MYB: ExTRI2; PMID 32755585
- NARS1: SIGNOR (2 up, 0 down); PMID 33384352
- NARS2: SIGNOR (2 up, 0 down); PMID 33384352
- NDC80: ExTRI2, TRRUST, GEREDB (5 up, 0 down); PMID 17822787
- NFATC1: ExTRI2; PMID 29053621
- NFE2L2: ExTRI2, TFactS (5 up, 0 down); PMID 37410595, 32121537, 33177645, 29213084
- NGF: ExTRI2; PMID 30959808
- NGFR (nerve growth factor receptor): ExTRI2; PMID 24905361
- NLRP1: ExTRI2; PMID 26086088, 33396632, 26925775
- NNMT: ExTRI2 (4 up, 0 down); PMID 34378991
- NOX4: ExTRI2; PMID 26742780
- NUPR1: ExTRI2, TRRUST, SIGNOR, DoRothEA_A (8 up, 0 down); PMID 19946894
- OSTN: ExTRI2; PMID 30964708
- P4HB: ExTRI2; PMID 31291818
- PARP1 (poly(ADP-ribose) polymerase 1): ExTRI2; PMID 35137449
- PCK2: ExTRI2 (2 up, 0 down); PMID 24973213, 30380689, 33633164
- PDGFRA: ExTRI2, GEREDB, NTNU Curated (7 up, 0 down); PMID 19648113, 20617572
- PER2: ExTRI2 (6 up, 0 down); PMID 21768648, 31522764, 32807491
- PHGDH: ExTRI2 (4 up, 0 down); PMID 35728000, 36707056, 37280363, 36804058, 34251635
- PLAU: ExTRI2, TRRUST (2 up, 0 down); PMID 18829529
- PMAIP1: ExTRI2, NTNU Curated (28 up, 0 down); PMID 19164757, 28415755, 28450112, 29352505, 31181660, 29698579, 33995110, 31468706 and 13 more
- POU1F1: ExTRI2; PMID 27812542
- PPARG: ExTRI2 (4 up, 0 down); PMID 24673832, 33950334, 23888053
- PPBP: ExTRI2; PMID 23942974
- PPP1R15A: ExTRI2, TFactS, SIGNOR (6 up, 0 down); PMID 31226023, 12840028, 36097827, 35726553, 27318325, 27587023, 30196486, 26041779 and 1 more
- PRKN: GOA, NTNU Curated (2 up, 0 down); PMID 21113145
- PSAT1: ExTRI2 (5 up, 0 down); PMID 29216929, 35228694, 34251635, 35966637, 32974142
- PSEN1: ExTRI2 (3 up, 0 down); PMID 17141186, 20168091, 22115781
- PSPH: ExTRI2; PMID 34251635
- PTGS2: ExTRI2, HTRI, TRRUST, TFactS, NTNU Curated, DoRothEA_A (8 up, 0 down); PMID 12057991, 21244365, 27253415, 27222046, 32978520, 30498475
- PTS: ExTRI2 (3 up, 0 down); PMID 36248333
- RETN: ExTRI2 (4 up, 0 down); PMID 27330716
- RIBC2 (RIB43A domain with coiled-coils 2): ExTRI2; PMID 22776647
- RPS6KB1: ExTRI2; PMID 19690063
- RUNX2 (RUNX family transcription factor 2): ExTRI2 (3 up, 0 down); PMID 16000305, 28955690, 18083928, 18843047
- S100P: ExTRI2, TRRUST, NTNU Curated (5 up, 0 down); PMID 19073601, 24681956
- SARS2: SIGNOR (2 up, 0 down); PMID 33384352
- SCAF1: ExTRI2; PMID 31023583
- SCD: ExTRI2 (3 up, 0 down); PMID 34446138, 27357269
- SELE (selectin E): ExTRI2 (4 up, 0 down); PMID 33714955, 10667576
- SERPINC1: GEREDB; PMID 18078289
- SESN2 (sestrin 2): ExTRI2 (22 up, 1 down); PMID 35597502, 34340683, 23916134, 25612620, 34253170, 29599707, 33483422, 26771712 and 11 more
- SETX: ExTRI2; PMID 34140498
- SHH (sonic hedgehog signaling molecule): ExTRI2 (2 up, 0 down); PMID 36900220
- SIGMAR1: ExTRI2, TRRUST, SIGNOR (3 up, 0 down); PMID 22079628
- SIRT5: ExTRI2; PMID 35963851
- SLC1A5 (solute carrier family 1 member 5): ExTRI2 (6 up, 0 down); PMID 30452920, 25142020, 33262314, 37280363, 35864117, 27651314
- SLC20A2: ExTRI2; PMID 27812542
- SLC2A1: ExTRI2; PMID 31113850
- SLC30A10: ExTRI2 (2 up, 0 down); PMID 28688763
- SLC38A2: ExTRI2, NTNU Curated (12 up, 1 down); PMID 19240036, 18697751, 18757893, 28959040, 22215663, 34251635, 30857869, 25653282
- SLC38A7: ExTRI2 (2 up, 0 down); PMID 27651314, 23645676, 29995581
- SLC6A4: ExTRI2; PMID 22572884
- SLC7A1: ExTRI2 (3 up, 0 down); PMID 20361218, 20408811, 30174228
- SLC7A11: ExTRI2, NTNU Curated (27 up, 2 down); PMID 23592778, 34664408, 37856618, 35724508, 36996941, 32107878, 35726553, 30380689 and 20 more
- SLC7A5: ExTRI2; PMID 28959040, 33985973, 22007000
- SNAI2: ExTRI2; PMID 32510550, 32974142
- SNCG: ExTRI2, Pavlidis2021 (2 up, 0 down); PMID 19009586
- SP7: ExTRI2 (2 up, 0 down); PMID 37948991, 19851510
- SPP1: ExTRI2; PMID 37462732
- SPX: ExTRI2 (2 up, 0 down); PMID 26967115
- SQSTM1: ExTRI2 (2 up, 0 down); PMID 28792301, 26986695
- SREBF1: ExTRI2 (4 up, 1 down); PMID 27452504, 27357269, 37168348, 23888053
- STAT3: ExTRI2 (5 up, 0 down); PMID 25130172, 22660795
- STC2 (stanniocalcin 2): ExTRI2; PMID 15485913
- STIM2 (stromal interaction molecule 2): ExTRI2; PMID 31038732
- SULT1A3: GOA
- TARS2: SIGNOR (2 up, 0 down); PMID 33384352
- TEX264: ExTRI2; PMID 35061945
- TGFB2: ExTRI2; PMID 29743238
- TLR2: ExTRI2 (3 up, 0 down); PMID 20933500, 26860188, 25047092
- TLR4: ExTRI2; PMID 34582847
- TNC: ExTRI2, NTNU Curated (3 up, 0 down); PMID 22507839
- TNF: ExTRI2 (5 up, 1 down); PMID 24080827, 22660795, 29080374, 36469355, 32962510, 24008080
- TNFRSF10B: ExTRI2, TRRUST, GOA (30 up, 0 down); PMID 21044953, 24939851, 33582407, 32506763, 28242652, 22848091, 21801305, 29374147 and 17 more
- TNFRSF11A: GEREDB; PMID 20628199
- TNFSF10: ExTRI2; PMID 26884600
- TNFSF11: ExTRI2, CytReg (7 up, 0 down); PMID 25811130, 29053621, 24934156, 16831913, 29529595
- TRIB3: ExTRI2, TRRUST, GOA, DoRothEA_A (25 up, 2 down); PMID 15775988, 20592469, 21220698, 17369260, 18408768, 26224857, 34298014, 35726553 and 19 more
- TRPV6: NTNU Curated; PMID 17042743
- TXNDC12: ExTRI2 (2 up, 0 down); PMID 38047088
- TXNRD1: ExTRI2; PMID 34553295
- ULBP1: ExTRI2; PMID 26565589
- ULK1: ExTRI2 (2 up, 0 down); PMID 23078367
- USP7: ExTRI2; PMID 27452504
- VCAM1: ExTRI2; PMID 23665024
- VEGFA: ExTRI2, TRRUST, GOA, DoRothEA_A (41 up, 2 down); PMID 15788408, 18829529, 18451308, 22915762, 23908598, 24330582, 32169411, 14747470 and 14 more
- VSIG2: ExTRI2; PMID 33946018
- WARS2: SIGNOR (2 up, 0 down); PMID 33384352
- WNT10B (Wnt family member 10B): ExTRI2; PMID 23494915
- WNT3A: ExTRI2; PMID 23494915
- WNT7B (Wnt family member 7B): ExTRI2; PMID 23494915
- XBP1: ExTRI2 (2 up, 0 down); PMID 31291818, 27052593
- YARS2: SIGNOR (2 up, 0 down); PMID 33384352
- ZEB1: ExTRI2 (2 up, 0 down); PMID 31064130
- ZFAS1: ExTRI2 (2 up, 0 down); PMID 34072570

Repressed targets (70):
- ALB (albumin): ExTRI2; PMID 33129879
- APLN (apelin): ExTRI2 (0 up, 7 down); PMID 25052841, 20051957
- AQP1 (aquaporin 1 (Colton blood group)): ExTRI2 (0 up, 3 down); PMID 32052937
- ATF4 (activating transcription factor 4): NTNU Curated; PMID 15888447
- ATF6 (activating transcription factor 6): ExTRI2; PMID 23942974
- ATG5 (autophagy related 5): ExTRI2, TRRUST (2 up, 1 down); PMID 20038797, 28213613
- CCNA2 (cyclin A2): ExTRI2, NTNU Curated (1 up, 1 down); PMID 9511728, 20857405
- CD86 (CD86 molecule): ExTRI2; PMID 25236743
- CDH1 (cadherin 1): ExTRI2 (0 up, 2 down); PMID 31064130
- CDH5 (cadherin 5): ExTRI2; PMID 36469355
- CFLAR (CASP8 and FADD like apoptosis regulator): ExTRI2 (0 up, 2 down); PMID 33050112, 23247197
- CHGB (chromogranin B): ExTRI2, TFactS; PMID 11290385
- CPT1B (carnitine palmitoyltransferase 1B): ExTRI2; PMID 27405764
- CREB1 (cAMP responsive element binding protein 1): ExTRI2, GEREDB (0 up, 3 down); PMID 18441292, 16121183, 17434604, 17669268, 29704550
- CXCL12 (C-X-C motif chemokine ligand 12): ExTRI2; PMID 35401837
- DCTN6 (dynactin subunit 6): ExTRI2 (1 up, 1 down); PMID 37762128, 35484984
- DYRK3 (dual specificity tyrosine phosphorylation regulated kinase 3): ExTRI2, SIGNOR (0 up, 4 down); PMID 31066068
- EGLN3 (egl-9 family hypoxia inducible factor 3): ExTRI2; PMID 21951999
- EPAS1 (endothelial PAS domain protein 1): ExTRI2; PMID 36416348
- EPO (erythropoietin): ExTRI2 (0 up, 2 down); PMID 23242184, 25556149
- FAM3C (FAM3 metabolism regulating signaling molecule C): ExTRI2; PMID 35982901
- FLT1 (fms related receptor tyrosine kinase 1): ExTRI2 (1 up, 1 down); PMID 23942974
- HIF1A (hypoxia inducible factor 1 subunit alpha): ExTRI2 (1 up, 2 down); PMID 36416348, 34936448, 22228718, 23942974
- HIPK2 (homeodomain interacting protein kinase 2): ExTRI2; PMID 37268944
- HK2 (hexokinase 2): ExTRI2 (1 up, 1 down); PMID 37481013, 37059726
- HRAS (HRas proto-oncogene, GTPase): ExTRI2; PMID 8920955
- HSPA4 (heat shock protein family A (Hsp70) member 4): ExTRI2; PMID 23001845
- IL12B (interleukin 12B): ExTRI2; PMID 25236743
- IL15 (interleukin 15): ExTRI2 (1 up, 1 down); PMID 29431743
- IL18 (interleukin 18): CytReg; PMID 21692767
- IL1B (interleukin 1 beta): ExTRI2 (1 up, 2 down); PMID 36469355, 32962510, 25236743
- INS (insulin): ExTRI2; PMID 38143218, 20592469
- IRF7 (interferon regulatory factor 7): ExTRI2, TRRUST (0 up, 3 down); PMID 21148039
- ITGAM (integrin subunit alpha M): ExTRI2; PMID 27461142
- KDR (kinase insert domain receptor): ExTRI2 (1 up, 1 down); PMID 37611476
- KITLG (KIT ligand): ExTRI2; PMID 35401837
- KLK4 (kallikrein related peptidase 4): ExTRI2; PMID 33667956
- KMT2D (lysine methyltransferase 2D): ExTRI2; PMID 31435462
- MIR145 (microRNA 145): ExTRI2 (1 up, 2 down); PMID 35312836
- MIR17HG (miR-17-92a-1 cluster host gene): ExTRI2 (0 up, 2 down); PMID 33418948
- MITF (melanocyte inducing transcription factor): ExTRI2; PMID 28380427
- MMP2 (matrix metallopeptidase 2): ExTRI2 (1 up, 1 down); PMID 25078779, 30448406
- MMP9 (matrix metallopeptidase 9): ExTRI2 (1 up, 1 down); PMID 32962510, 30452882
- MRGPRF (MAS related GPR family member F): ExTRI2; PMID 29305424
- MTOR (mechanistic target of rapamycin kinase): ExTRI2, NTNU Curated (4 up, 8 down); PMID 19439225, 36640941, 34373753, 19059405, 27648360, 35259610, 21460850, 23916134
- MUC5AC (mucin 5AC, oligomeric mucus/gel-forming): ExTRI2 (1 up, 1 down); PMID 33737080
- NANOG (Nanog homeobox): ExTRI2; PMID 34547510
- NEDD4L (NEDD4 like E3 ubiquitin protein ligase): ExTRI2; PMID 27409837
- NRF1 (nuclear respiratory factor 1): ExTRI2; PMID 33177163
- ORC1 (origin recognition complex subunit 1): ExTRI2; PMID 34251635
- PECAM1 (platelet and endothelial cell adhesion molecule 1): ExTRI2; PMID 36469355
- PENK (proenkephalin): NTNU Curated; PMID 11290385
- PGF (placental growth factor): ExTRI2 (0 up, 2 down); PMID 26648175
- PLK2 (polo like kinase 2): ExTRI2; PMID 28652211
- POMC (proopiomelanocortin): ExTRI2 (0 up, 2 down); PMID 28213613
- POU5F1 (POU class 5 homeobox 1): ExTRI2; PMID 34547510
- PPARGC1A (PPARG coactivator 1 alpha): ExTRI2, NTNU Curated (0 up, 6 down); PMID 22980225, 35428325, 36567664
- PRKDC (protein kinase, DNA-activated, catalytic subunit): ExTRI2 (0 up, 3 down); PMID 23001845
- RET (ret proto-oncogene): ExTRI2 (0 up, 3 down); PMID 27935748, 31534554
- SCG2 (secretogranin II): ExTRI2, NTNU Curated (0 up, 3 down); PMID 8617262, 11290385
- SIRT1 (sirtuin 1): ExTRI2, TRRUST, NTNU Curated (3 up, 1 down); PMID 22363646, 21801305
- SIRT2 (sirtuin 2): TRRUST; PMID 21801305
- SIRT4 (sirtuin 4): ExTRI2, NTNU Curated (1 up, 1 down); PMID 23663782
- TFAM (transcription factor A, mitochondrial): ExTRI2 (0 up, 2 down); PMID 33177163
- TFF3 (trefoil factor 3): ExTRI2 (1 up, 1 down); PMID 37126693
- TGFB1 (transforming growth factor beta 1): ExTRI2 (1 up, 1 down); PMID 25502090, 23942974
- WWP1 (WW domain containing E3 ubiquitin protein ligase 1): ExTRI2; PMID 27409837
- XIAP (X-linked inhibitor of apoptosis): ExTRI2; PMID 24623724
- XRCC1 (X-ray repair cross complementing 1): ExTRI2 (0 up, 3 down); PMID 23001845
- ZNF268 (zinc finger protein 268): ExTRI2; PMID 18375384

Targets with no sign in the literature, given a positive sign by the database's default rules (63):
- ACOX2 (acyl-CoA oxidase 2): ExTRI2; PMID 36198903
- LZTFL1 (leucine zipper transcription factor like 1): ExTRI2; PMID 30552230, 33536187
- HPRT1 (hypoxanthine phosphoribosyltransferase 1): ExTRI2; PMID 17938202
- SMURF2 (SMAD specific E3 ubiquitin protein ligase 2): ExTRI2; PMID 33547700
- CYCS (cytochrome c, somatic): TFactS
- HLA-DRB1 (major histocompatibility complex, class II, DR beta 1): NTNU Curated; PMID 21044953
- VPS13A (vacuolar protein sorting 13 homolog A): ExTRI2; PMID 35372041
- MIR891B (microRNA 891b): ExTRI2; PMID 37062785
- DSPP (dentin sialophosphoprotein): ExTRI2; PMID 37837219
- EGLN2 (egl-9 family hypoxia inducible factor 2): ExTRI2; PMID 21951999
- CCNA1 (cyclin A1): ExTRI2; PMID 37646571
- TH (tyrosine hydroxylase): TFactS, NTNU Curated; PMID 16515541
- TNFRSF10A (TNF receptor superfamily member 10a): ExTRI2; PMID 33108704
- JUN (Jun proto-oncogene, AP-1 transcription factor subunit): ExTRI2; PMID 11736649
- GABBR1 (gamma-aminobutyric acid type B receptor subunit 1): ExTRI2; PMID 15240803
- ATG4B (autophagy related 4B cysteine peptidase): ExTRI2; PMID 36640941
- CYBA (cytochrome b-245 alpha chain): ExTRI2; PMID 30044122
- MAT2A (methionine adenosyltransferase 2A): ExTRI2; PMID 33948996
- TXNIP (thioredoxin interacting protein): ExTRI2; PMID 38079113
- SKI (SKI proto-oncogene): ExTRI2; PMID 35857794
- DMP1 (dentin matrix acidic phosphoprotein 1): ExTRI2; PMID 37837219
- PTPRVP (protein tyrosine phosphatase receptor type V, pseudogene): ExTRI2; PMID 19751411
- MKNK2 (MAPK interacting serine/threonine kinase 2): ExTRI2; PMID 30552230, 33536187
- ALDH1L2 (aldehyde dehydrogenase 1 family member L2): ExTRI2; PMID 35726553
- VIP (vasoactive intestinal peptide): TFactS
- MYC (MYC proto-oncogene, bHLH transcription factor): ExTRI2; PMID 37273238
- ITIH3 (inter-alpha-trypsin inhibitor heavy chain 3): NTNU Curated; PMID 14557073
- PER3 (period circadian regulator 3): ExTRI2; PMID 31522764
- ARHGDIA (Rho GDP dissociation inhibitor alpha): ExTRI2; PMID 27841340
- HSP90B1 (heat shock protein 90 beta family member 1): ExTRI2; PMID 25395592
- CRY2 (cryptochrome circadian regulator 2): ExTRI2; PMID 31522764
- TP53 (tumor protein p53): ExTRI2; PMID 23580573
- OCLN (occludin): ExTRI2; PMID 35878734
- CXCR5 (C-X-C motif chemokine receptor 5): TFactS
- TNFRSF11B (TNF receptor superfamily member 11b): ExTRI2; PMID 29529595
- GFPT1 (glutamine--fructose-6-phosphate transaminase 1): ExTRI2; PMID 27255611
- CGA (glycoprotein hormones, alpha polypeptide): TFactS
- SST (somatostatin): ExTRI2, TFactS; PMID 10779337
- SYN1 (synapsin I): TFactS
- CRY1 (cryptochrome circadian regulator 1): ExTRI2; PMID 31522764
- CSF1R (colony stimulating factor 1 receptor): NTNU Curated; PMID 17347301
- MALAT1 (metastasis associated lung adenocarcinoma transcript 1): ExTRI2; PMID 32323831
- DUSP8 (dual specificity phosphatase 8): ExTRI2; PMID 33536187
- PDE4D (phosphodiesterase 4D): ExTRI2; PMID 23587879
- LPL (lipoprotein lipase): ExTRI2; PMID 37906604
- KNL1 (kinetochore scaffold 1): ExTRI2; PMID 37905452
- MIR552 (microRNA 552): ExTRI2; PMID 35857794
- F7 (coagulation factor VII): TRRUST; PMID 22848420
- EIF2A (eukaryotic translation initiation factor 2A): ExTRI2; PMID 33580171
- SDC1 (syndecan 1): TFactS
- HPGD (15-hydroxyprostaglandin dehydrogenase): TFactS
- HBS1L (HBS1 like translational GTPase): ExTRI2; PMID 32755585
- DISC1 (DISC1 scaffold protein): TRRUST, TFactS, DoRothEA_A; PMID 12812986
- MYOD1 (myogenic differentiation 1): ExTRI2; PMID 37273238
- CLOCK (clock circadian regulator): ExTRI2; PMID 31522764
- CCR3 (C-C motif chemokine receptor 3): ExTRI2; PMID 37421620
- BCL2L1 (BCL2 like 1): ExTRI2; PMID 30671754
- MCM7 (minichromosome maintenance complex component 7): ExTRI2; PMID 22739985
- GDF10 (growth differentiation factor 10): ExTRI2; PMID 28630443
- ESR1 (estrogen receptor 1): ExTRI2; PMID 36326669
- HDAC4 (histone deacetylase 4): ExTRI2; PMID 35312836
- CRELD2 (CRELD disulfide isomerase 2): ExTRI2; PMID 32451439
- SIAH1 (siah E3 ubiquitin protein ligase 1): ExTRI2; PMID 30552230
